3(or 17)alpha-hydroxysteroid dehydrogenase
Rhea reaction RHEA:20381

Enzyme classification: EC 1.1.1.209, 3(or 17)alpha-hydroxysteroid dehydrogenase
Equation: androsterone + NAD(+) = 5alpha-androstan-3,17-dione + NADH + H(+)
Left side:
- androsterone: CHEBI:16032; formula C19H30O2, charge 0; SMILES C[C@]12CC[C@@H](O)C[C@@H]1CC[C@@H]1[C@@H]2CC[C@]2(C)C(=O)CC[C@@H]12
- NAD(+) [NAD(1−)]: CHEBI:57540; formula C21H26N7O14P2, charge -1; SMILES NC(=O)c1ccc[n+]([C@@H]2O[C@H](COP(=O)([O-])OP(=O)([O-])OC[C@H]3O[C@@H](n4cnc5c(N)ncnc54)[C@H](O)[C@@H]3O)[C@@H](O)[C@H]2O)c1
Right side:
- 5alpha-androstan-3,17-dione [5α-androstane-3,17-dione]: CHEBI:15994; formula C19H28O2, charge 0; SMILES C[C@]12CCC(=O)C[C@@H]1CC[C@@H]1[C@@H]2CC[C@]2(C)C(=O)CC[C@@H]12
- NADH [NADH(2−)]: CHEBI:57945; formula C21H27N7O14P2, charge -2; SMILES NC(=O)C1=CN([C@@H]2O[C@H](COP(=O)([O-])OP(=O)([O-])OC[C@H]3O[C@@H](n4cnc5c(N)ncnc54)[C@H](O)[C@@H]3O)[C@@H](O)[C@H]2O)C=CC1
- H(+) [hydron]: CHEBI:15378; formula H, charge 1; SMILES [H+]
Reaction SMILES (left to right): [H][C@@]12CC[C@]3([H])[C@]([H])(CC[C@]4(C)C(=O)CC[C@@]34[H])[C@@]1(C)CC[C@@H](O)C2.NC(=O)C1=CC=C[N+]([C@@H]2O[C@H](COP(=O)([O-])OP(=O)([O-])OC[C@H]3O[C@@H](N4C=NC5=C4N=CN=C5N)[C@H](O)[C@@H]3O)[C@@H](O)[C@H]2O)=C1>>[H][C@@]12CC[C@]3([H])[C@]([H])(CC[C@]4(C)C(=O)CC[C@@]34[H])[C@@]1(C)CCC(=O)C2.NC(=O)C1=CN([C@@H]2O[C@H](COP(=O)([O-])OP(=O)([O-])OC[C@H]3O[C@@H](N4C=NC5=C4N=CN=C5N)[C@H](O)[C@@H]3O)[C@@H](O)[C@H]2O)C=CC1.[H+]
Status: approved, chemically balanced.
Gene Ontology function: GO:0047023 androsterone dehydrogenase [NAD(P)+] activity
Cross-references: MetaCyc 1.1.1.209-RXN; KEGG R02476
Specific form of: a secondary alcohol + NAD(+) = a ketone + NADH + H(+) (RHEA:10740)

Enzymes curated in Swiss-Prot (17 proteins, 5 organisms):
- Homo sapiens (Human): HSD17B6, 17-beta-hydroxysteroid dehydrogenase type 6 (O14756; physiological direction left-to-right and right-to-left; experimental; PMID:10896656, PMID:11360992); RDH16, Retinol dehydrogenase 16 (O75452; experimental; PMID:12534290, PMID:29541409, PMID:9677409); RDH5, Retinol dehydrogenase 5 (Q92781; experimental; PMID:29541409, PMID:9931293); DHRS9, Dehydrogenase/reductase SDR family member 9 (Q9BPW9; experimental; PMID:11294878, PMID:29541409)
- Mus musculus (Mouse): Rdh16, Retinol dehydrogenase 16 (O54909; experimental; PMID:9407098); Rdh5, Retinol dehydrogenase 5 (O55240; by similarity); Dhrs9, Dehydrogenase/reductase SDR family member 9 (Q58NB6; by similarity); Akr1c21, Aldo-keto reductase family 1 member C21 (Q91WR5; experimental; PMID:15577209, PMID:17442338, PMID:20124700); Hsd17b6, 17-beta-hydroxysteroid dehydrogenase type 6 (Q9R092; physiological direction left-to-right and right-to-left; experimental; PMID:10537158)
- Mycobacterium tuberculosis (strain ATCC 25618 / H37Rv): fabG3, 3-alpha-(or 20-beta)-hydroxysteroid dehydrogenase (P9WGT1; physiological direction left-to-right; experimental; PMID:12524453)
- Rattus norvegicus (Rat): Hsd17b6, 17-beta-hydroxysteroid dehydrogenase type 6 (O54753; physiological direction left-to-right and right-to-left; experimental; PMID:9188497); Rdh16, Retinol dehydrogenase 16 (P50170; by similarity); Akr1c21, Aldo-keto reductase family 1 member C21 (Q6AYQ2); Dhrs9, Dehydrogenase/reductase SDR family member 9 (Q8VD48; by similarity)
- Bos taurus (Bovine): RDH5, Retinol dehydrogenase 5 (Q27979; by similarity); HSD17B6, 17-beta-hydroxysteroid dehydrogenase type 6 (Q3T001; physiological direction left-to-right and right-to-left; by similarity); DHRS9, Dehydrogenase/reductase SDR family member 9 (Q8HYR6; by similarity)

Literature: PMID:9407098, PMID:11294878, PMID:11360992, PMID:12524453, PMID:10998348, PMID:17442338, PMID:20124700, PMID:15577209
